Nucleotide metabolism

Organism: Gallus gallus
Source: Reactome R-GGA-419470; GO: nucleobase-containing small molecule metabolic process (GO:0055086)

Part of: Metabolism
Child pathways:
- Pyrimidine metabolism: de novo synthesis of UMP
- Purine metabolism

Nucleotides and their derivatives are used for short-term energy storage (ATP, GTP), for intra- and extra-cellular signaling (cAMP; adenosine), as enzyme cofactors (NAD, FAD), and for the synthesis of DNA and RNA. All of the nucleotides can be synthesized de novo. Additional metabolic pathways allow the interconversion of nucleotides, the salvage and reutilization of nucleotides released by degradation of DNA and RNA, and the catabolism of excess nucleotides. These pathways are regulated to control the total size of the intracellular nucleotide pool, to balance the relative amounts of individual nucleotides, and to couple the synthesis of deoxyribonucleotides to the onset of DNA replication (S phase of the cell cycle). The catabolism of purines via inosine monophosphate (IMP) to urate is the major route by which excess nitrogen is excreted from the body in chickens and other birds.

Genes (sub-pathways included) (12): ADSL, ADSS2, AIRC, ATIC, GART, NT5C2, PPAT, RCJMB04_1g10, RCJMB04_32c16, RCJMB04_6c2, Unknown, XDH